Organism: Homo sapiens
Category: Drug Action

Compounds and other labels in the diagram:
Clofibrate

Pathway: Clofibrate Drug Metabolism Action Pathway (PW144750)